HLA-K (Homo sapiens): relations recorded in Comparative Toxicogenomics Database

HLA-K is affected by 2,3,7,8-tetrachlorodibenzodioxine [PMID 30096437]; Repaglinide [PMID 25811541].